A lipid-related gene of Caenorhabditis elegans (LIPID MAPS Proteome Database).

GO function: catalytic activity (IEA)
Domains: Phospholipase D-like domain; Phospholipase D/Transphosphatidylase

Name of this entry: E04F6.4, Protein E04F6.4 (Caenorhabditis elegans).